SLC10A2
Organism: Homo sapiens
Identifier: Q12908
Protein name: Ileal sodium/bile acid cotransporter

Regulation collected from pathway and interaction resources:
- Signalling regulators without a cited paper, each inhibits SLC10A2: SNCA [Wang]
- FOSB+JUN complex induces transcription of SLC10A2 [ExTRI, GEREDB, NTNU.Curated, TRRUST; PMID 11509565, 12454857, 16890608, 24309182]
- FOSB+JUNB complex induces transcription of SLC10A2 [ExTRI, GEREDB, NTNU.Curated, TRRUST; PMID 11509565, 12454857, 16890608, 24309182]
- FOSB+JUND complex induces transcription of SLC10A2 [ExTRI, GEREDB, NTNU.Curated, TRRUST; PMID 11509565, 12454857, 16890608, 24309182]
- FOSL1+JUN complex induces transcription of SLC10A2 [ExTRI, GEREDB, NTNU.Curated, TRRUST; PMID 11509565, 12454857, 16890608, 24309182]
- FOSL1+JUNB complex induces transcription of SLC10A2 [ExTRI, GEREDB, NTNU.Curated, TRRUST; PMID 11509565, 12454857, 16890608, 24309182]
- FOSL1+JUND complex induces transcription of SLC10A2 [ExTRI, GEREDB, NTNU.Curated, TRRUST; PMID 11509565, 12454857, 16890608, 24309182]
- FOSL2+JUN complex induces transcription of SLC10A2 [ExTRI, GEREDB, NTNU.Curated, TRRUST; PMID 11509565, 12454857, 16890608, 24309182]
- FOSL2+JUNB complex induces transcription of SLC10A2 [ExTRI, GEREDB, NTNU.Curated, TRRUST; PMID 11509565, 12454857, 16890608, 24309182]
- FOSL2+JUND complex induces transcription of SLC10A2 [ExTRI, GEREDB, NTNU.Curated, TRRUST; PMID 11509565, 12454857, 16890608, 24309182]
- FOS+JUN complex induces transcription of SLC10A2 [ExTRI, GEREDB, NTNU.Curated, TRRUST; PMID 11509565, 12454857, 16890608, 24309182]
- FOS+JUNB complex induces transcription of SLC10A2 [ExTRI, GEREDB, NTNU.Curated, TRRUST; PMID 11509565, 12454857, 16890608, 24309182]
- FOS+JUND complex induces transcription of SLC10A2 [ExTRI, GEREDB, NTNU.Curated, TRRUST; PMID 11509565, 12454857, 16890608, 24309182]
- JUN complex induces transcription of SLC10A2 [ExTRI, GEREDB, NTNU.Curated, TRRUST; PMID 11509565, 12454857, 16890608, 24309182]
- JUNB complex induces transcription of SLC10A2 [ExTRI, GEREDB, NTNU.Curated, TRRUST; PMID 11509565, 12454857, 16890608, 24309182]
- JUNB+JUND complex induces transcription of SLC10A2 [ExTRI, GEREDB, NTNU.Curated, TRRUST; PMID 11509565, 12454857, 16890608, 24309182]
- JUND complex induces transcription of SLC10A2 [ExTRI, GEREDB, NTNU.Curated, TRRUST; PMID 11509565, 12454857, 16890608, 24309182]
- JUN+JUNB complex induces transcription of SLC10A2 [ExTRI, GEREDB, NTNU.Curated, TRRUST; PMID 11509565, 12454857, 16890608, 24309182]
- JUN+JUND complex induces transcription of SLC10A2 [ExTRI, GEREDB, NTNU.Curated, TRRUST; PMID 11509565, 12454857, 16890608, 24309182]
- FOS (Protein c-Fos) represses transcription of SLC10A2 [ExTRI, GEREDB, NTNU.Curated, TRRUST, DoRothEA confidence D; PMID 12454857, 16890608, 24309182]
- NR3C1 (Glucocorticoid receptor) induces transcription of SLC10A2 [ExTRI, GEREDB, NTNU.Curated, TRRUST, DoRothEA confidence D; PMID 14684580, 16123152]
- CDX2 (Homeobox protein CDX-2) induces transcription of SLC10A2 [ExTRI, NTNU.Curated; PMID 22016432]
- HNF1A (Hepatocyte nuclear factor 1-alpha) induces transcription of SLC10A2 [ExTRI, NTNU.Curated; PMID 12055195]
- NR5A2 (Nuclear receptor subfamily 5 group A member 2) induces transcription of SLC10A2 [ExTRI, GOA, TRRUST, DoRothEA confidence D; PMID 12456679]
- PPARA (Peroxisome proliferator-activated receptor alpha) induces transcription of SLC10A2 [ExTRI, NTNU.Curated; PMID 12055195]
- Small molecules without a cited paper, each acts on SLC10A2: 148124, 5426 [CancerDrugsDB]

Intercellular roles and location: cell surface, receptor, transmembrane, transporter